# (2R,3S)-2,3-Dimethylmalate
KEGG compound C03652

## Properties
- Formula: C6H10O5
- Exact mass: 162.0528
- Mol weight: 162.14

## Reactions
- (2R,3S)-2,3-Dimethylmalate <=> Propanoate + Pyruvate (R01355, EC 4.1.3.32)
- 2,3-Dimethylmaleate + H2O <=> (2R,3S)-2,3-Dimethylmalate (R03069, EC 4.2.1.85)

## Pathways
- Nicotinate and nicotinamide metabolism (map00760)
- Microbial metabolism in diverse environments (map01120)

## Cross-references
- PubChem: 6432
- ChEBI: 15582
- J-GLOBAL: J2.743.794J
